Organism: Homo sapiens

Regulation collected from pathway and interaction resources:
1. LAG3 (Lymphocyte activation gene 3 protein) inhibits [this complex] [SIGNOR; PMID 35413245]

Target: CHEBI:166824+CHEBI:53000+HLA-DQA1+HLA-DQB2
Identifier: complex of CHEBI:166824_CHEBI:53000_P01909_P05538